A KEGG ortholog group

Reactions catalysed:
  ATP + Sedoheptulose <=> ADP + Sedoheptulose 7-phosphate (R01844)

Pathways:
  Pentose phosphate pathway (map00030)
  Metabolic pathways (map01100)

Functional classification:
  Enzymes > 2. Transferases > 2.7  Transferring phosphorus-containing groups > 2.7.1  Phosphotransferases with an alcohol group as acceptor > 2.7.1.14  this ortholog

The ortholog described above: sedoheptulokinase
KEGG ortholog K11214
Symbol: SHPK
EC: 2.7.1.14

Genes in model organisms:
  Homo sapiens (human): SHPK
  Mus musculus (house mouse): Shpk
  Caenorhabditis elegans (nematode): shpk-1
  Rattus norvegicus (rat): Shpk
  Danio rerio (zebrafish): shpk

Cross-references:
  GO: 0050277

References:
  Touchman JW et al. The genomic region encompassing the nephropathic cystinosis gene (CTNS): complete sequencing of a 200-kb segment and discovery of a novel gene within the common cystinosis-causing deletion. Genome Res 10:165-73 (2000) doi:10.1101/gr.10.2.165
  Wamelink MM et al. Sedoheptulokinase deficiency due to a 57-kb deletion in cystinosis patients causes urinary accumulation of sedoheptulose: elucidation of the CARKL gene. Hum Mutat 29:532-6 (2008) doi:10.1002/humu.20685
